Ocrl-Cdc42 complex
Mus musculus, CORUM

Cdc42 associates significantly with OCRL1 RhoGAP in GST pulldown and membrane translocation assays, no interaction between endogenous OCRL1 and Cdc42 could be detected in coimmunoprecipitation experiments (PMID:12915445).

Functions: intracellular protein transport; protein targeting; protein transport; Golgi apparatus
Purification: pull down
Reference: PMID 12915445

Subunits (2):
- Ocrl (OCRL, inositol polyphosphate-5-phosphatase): Inositol polyphosphate 5-phosphatase OCRL-1
- Cdc42 (cell division cycle 42): Cell division control protein 42 homolog
